Candidate Homo sapiens genes, from OCR of the figure and alias matching: STAT3, IL17A, IL17F, IL37, IL23A, IL6, TGFB1, TGFB2, TGFB3, IL22, IL21, IL10, IL23R, CD5L

Caption: A. The formation of RORγt agonists by the cholesterol biosynthetic pathway leads to activation of RORγt, which is required for Th17 differentiation and the expression of target genes, such as Il17, Il21, and Il23R. The HMG-CoA reductase inhibitors, statins, inhibit the generation of RORγt agonists resulting in reduced RORγt activation and Th17 differentiation. Statins also reduce RORγt expression and Th17 differentiation by inhibiting STAT3, which is required for RORγt transcription. The scavenger receptor CD5L is expressed at high levels in nonpathogenic Th17 cells, where it suppresses cholesterol biosynthesis and the formation of RORγt agonists. It becomes expressed at low levels in pathogenic Th17 cells leading to increased cholesterol biosynthesis, generation of RORγt agonists, and pathogenicity of Th17 cells. B. Inhibition of CYP51A1 by azoles, deficiency in CYP51A1 or FDFT1 inhibit cholesterol biosynthesis, thereby reducing the availability of RORγ agonists and RORγt activation. Statins and CD5L have a negative effect on cholesterol biosynthesis and RORγt activation. This subsequently reduces Th17 differentiation and Il17 expression, and suppresses the development of inflammatory disease. Other mechanisms that affects the generation of RORγt agonists are CYP27A1 deficiency, which reduces the generation of 27-hydroxycholesterol. Induction of ABCG1/A1 expression by LXRs increase cholesterol efflux and potentially reduce the availability of RORγt agonists and Il17 expression, whereas ApoE-deficiency and high fat/cholesterol diet (HFD) have the opposite effect by increasing cholesterol levels.
Paper: Retinoic acid-related Orphan Receptor γ (RORγ): connecting sterol metabolism to regulation of the immune system and autoimmune disease. Anton M. Jetten, et al. Curr Opin Toxicol. 2018 Apr;8:66-80. PMC5858703, F4a
Pathway figure: Retinoic acid-related Orphan Receptor G (RORG): connecting sterol metabolism to regulation of the immune system and autoimmune disease
